Irf3: innate immunity interactions
Curated in InnateDB. Organism: Mus musculus.

- CTNNB1 interacts with Irf3 (physical association). anti tag coimmunoprecipitation, epithelial cell, embryonic kidney cell line, PMID 20453844
- Camk2a interacts with Irf3 (physical association). pull down, macrophage, ascites, PMID 18818394; coimmunoprecipitation, macrophage, ascites, PMID 18818394
- Complex of 291 interactors (physical association; G3bp1 rna, Mug1 rna, Sepsecs rna, Kif24 rna, Rtn3 rna, Tmem210 rna, Bpifb5 rna, Bcas1 rna, Mamld1 rna, 4933411K16Rik rna, Mfge8 rna, Tead3 rna, Cope rna, P4htm rna, Dnttip1 rna, Rab11fip2 rna, Dnajc10 rna, Src rna, Fbxo28 rna, Fstl4 rna, Mrpl15 rna, Zc3h10 rna, Mob3b rna, Mt4 rna, Bdkrb1 rna, Hmox1 rna, 6030452D12Rik rna, Ubr3 rna, Ikbke rna, Ctnna1 rna, Dcaf7 rna, Kndc1 rna, Camk1g rna, Dcaf5 rna, Hira rna, Ranbp2 rna, Kpnb1 rna, Mink1 rna, BC025446 rna, 1700019G17Rik rna, Ddx17 rna, Taar9 rna, Pgf rna, Mapk8ip2 rna, Rps2 rna, Slc25a4 rna, Chid1 rna, Slc25a1 rna, Pycrl rna, Tmprss3 rna, Gm6460 rna, Draxin rna, Tnxb rna, Fus rna, Rangap1 rna, Stk17b rna, Gtpbp6 rna, Fgfr4 rna, Miox rna, 2310061C15Rik rna, Tnrc6c rna, Nlrc5 rna, Epn1 rna, Dlst rna, Neu1 rna, Asb13 rna, Rere rna, Luc7l2 rna, Srsf1 rna, Ccnc rna, Ebf4 rna, Chd4 rna, Mknk2 rna, Hadh rna, Scarf2 rna, 2310036O22Rik rna, Acsf2 rna, Cxcr4 rna, Ddi2 rna, Mtch2 rna, Zfp692 rna, Ifngr2 rna, March6 rna, Rundc3a rna, Snhg3 rna, Kpna2 rna, Sox15 rna, BC005537 rna, Hdac10 rna, Pcsk7 rna, Npm3 rna, Pfkl rna, Gabarap rna, Serpina10 rna, Ddx51 rna, Sdk2 rna, Csnk1g2 rna, Pi4ka rna, Rnf115 rna, Sumo3 rna, Gnpat rna, Masp2 rna, Tbrg4 rna, Vamp2 rna, Sdf2l1 rna, Alg9 rna, Cth rna, Parvg rna, Tssk5 rna, Sh3rf1 rna, Zranb2 rna, Sec24c rna, Recql5 rna, Psmd6 rna, Parl rna, Rsl24d1 rna, Rnf5 rna, Mdn1 rna, Rab4b rna, Rexo1 rna, Thumpd3 rna, Atp13a2 rna, Pou2af1 rna, Timm23 rna, Chd3 rna, Tmbim6 rna, Ifrd2 rna, Srsf5 rna, Gnas rna, Smg5 rna, Hnrnpab rna, Mal rna, Pex19 rna, Srpr rna, Rnf4 rna, Olfr1163 rna, Traf2 rna, Bap1 rna, Aspa rna, Shisa5 rna, Acaca rna, Ddx50 rna, Olfr684 rna, Rbx1 rna, Coq6 rna, Dtnb rna, Eif4g1 rna, Morc2a rna, Opn5 rna, Anapc2 rna, Lrrc33 rna, Rabggtb rna, Pdia6 rna, Tcf3 rna, Glt8d1 rna, Wdr61 rna, Inhbb rna, Adnp2 rna, Ilf3 rna, Ubp1 rna, Ranbp3 rna, R3hdm1 rna, Mcm7 rna, Xrn2 rna, Hiat1 rna, Mcm4 rna, Pa2g4 rna, P2rx4 rna, Dand5 rna, Slc29a1 rna, Elovl1 rna, Ccna2 rna, Rbm38 rna, Dtymk rna, Appbp2 rna, ORF61 rna, Mef2d rna, Mkrn1 rna, Tkt rna, Ddx49 rna, Dgkz rna, Amy1 rna, Nat10 rna, Ankzf1 rna, Cabin1 rna, Ptp4a2 rna, Lactb2 rna, Pml rna, Imp3 rna, Polr2d rna, Bst2 rna, Emd rna, 2010204K13Rik rna, D4Wsu53e rna, Lrrc71 rna, Rcl1 rna, Arhgap23 rna, Ahcy rna, Bhlhe40 rna, Cyb5r1 rna, Bag3 rna, Ivns1abp rna, Lphn1 rna, Ak2 rna, Spcs3 rna, Tug1 rna, Nedd8 rna, B4galt1 rna, Pitpnm2 rna, 2410001C21Rik rna, Actc1 rna, Rasal1 rna, Rnf123 rna, TDPOZ1 rna, 1300001I01Rik rna, Xrcc6bp1 rna, Rer1 rna, Cyb5b rna, Pcnp rna, Stmn1 rna, Nup62 rna, Gna11 rna, Ncapd2 rna, Dpp7 rna, Vipas39 rna, Arfgap1 rna, Cd72 rna, Mll2 rna, Klhdc2 rna, Mll3 rna, Rmnd1 rna, 2810008D09Rik rna, Wdr77 rna, Slc35c2 rna, Tlk2 rna, Pdcd6 rna, Irf3 rna, Rgl2 rna, Rrnad1 rna, Clk1 rna, BC005624 rna, Zcchc17 rna, Fermt3 rna, Dync1li1 rna, Ing4 rna, Ace rna, Mettl22 rna, Tef rna, Dnaja3 rna, Pafah1b3 rna, Pdcd11 rna, Atp2a1 rna, Sall1 rna, Ctsa rna, Atg4d rna, Rbm6 rna, Slc25a12 rna, Psmb7 rna, Dctn2 rna, Ino80 rna, Chtop rna, Fbxl3 rna, Bmi1 rna, Csnk1d rna, Arl1 rna, Clcn4-2 rna, Tuba3a rna, Oxct1 rna, Trim25 rna, Tbc1d23 rna, Pnp rna, Mbtd1 rna, Trim11 rna, Akt3 rna, Kif1c rna, Prpsap1 rna, Smap2 rna, Larp1 rna, Olfr456 rna, Supt4h1 rna, Spata2 rna, Uhrf1bp1l rna, Sae1 rna). rna immunoprecipitation, B cell, spleen, PMID 23553835
- Complex of 3 interactors (transcriptional regulation). chromatin immunoprecipitation assays, macrophage, PMID 16143103
- Complex of 4 interactors (physical association). anti bait coimmunoprecipitation, fibroblast, embryonic fibroblast cell line, PMID 27631700
- Complex of 4 interactors (transcriptional regulation; Rela as stimulator, Crebbp as stimulator). chromatin immunoprecipitation assays, macrophage, PMID 16143103
- Ddx58 interacts with Irf3 (physical association; Irf3 rna). rna immunoprecipitation, B cell, spleen, PMID 23553835
- Ep300 interacts with Irf3 (physical association). coimmunoprecipitation, macrophage, peritoneal macrophage, PMID 20453844
- Hmox1 interacts with Irf3 (physical association). anti bait coimmunoprecipitation, peritoneal macrophage, PMID 19398754
- Hsp90aa1 physically interacts with Irf3 (physical interaction). coimmunoprecipitation, macrophage, ascites, PMID 16394098
- IFNB1 interacts with Irf3 (physical association; IFNB1 dna). pull down, macrophage, ascites, PMID 18583960
- IL27 interacts with Irf3 (transcriptional regulation; IL27 dna). electrophoretic mobility supershift assay, dendritic cell, bone marrow, PMID 17548596
- ISG15 interacts with Irf3 (physical association; ISG15 dna). electrophoretic mobility shift assay, peritoneal macrophage, PMID 19398754; unspecified method, PMID 2974800; electrophoretic mobility supershift assay, astrocyte, glial cell line, PMID 19191335; electrophoretic mobility supershift assay, peritoneal macrophage, PMID 11698465
- Ifit1 interacts with Irf3 (physical association; Ifit1 dna). chromatin immunoprecipitation assay, fibroblast, embryonic fibroblast cell line, PMID 23596302
- Ifna4 interacts with Irf3 (physical association; Ifna4 dna). electrophoretic mobility supershift assay, fibroblast, connective tissue, PMID 12242290
- Ifnb1 interacts with Irf3 (physical association; Ifnb1 dna). chromatin immunoprecipitation assays, macrophage, ascites, PMID 18583960; chromatin immunoprecipitation assays, fibroblast, connective tissue, PMID 16954376; electrophoretic mobility supershift assay, fibroblast, embryonic fibroblast cell line, PMID 9541017; electrophoretic mobility supershift assay, fibroblast, embryonic fibroblast cell line, PMID 12821121; chromatin immunoprecipitation assay, macrophage, ascites, PMID 20660350; chromatin immunoprecipitation assay, macrophage, bone marrow, PMID 22902624
- Ifnb1 interacts with Irf3 (transcriptional regulation; Ifnb1 dna). electrophoretic mobility shift assay, PMID 18851954
- Il12rb1 interacts with Irf3 (physical association). electrophoretic mobility shift assay, macrophage, PMID 15345588
- Irf3 interacts with Il23a (physical association; Il23a dna). chromatin immunoprecipitation assays, macrophage, ascites, PMID 18802055
- Irf3 interacts with Rnf41 (physical association). coimmunoprecipitation, peritoneal macrophage, peritoneum, PMID 19483718; affinity chromatography technology, PMID 19483718
- Irf3 interacts with Usp18 (transcriptional regulation; Usp18 dna). electrophoretic mobility supershift assay, macrophage, ascites, PMID 11854279
- Irf3 interacts with Zbp1 (physical association). anti tag coimmunoprecipitation, PMID 18375758
- Irf3 physically associates with Irf3 (physical association). comigration in non denaturing gel electrophoresis, macrophage, bone marrow, PMID 19426678
- Irf3 physically interacts with Irf3 (physical interaction). western blot, fibroblast, PMID 16785313
- Irf3 physically interacts with Ticam1 (physical interaction). coimmunoprecipitation, macrophage, ascites, PMID 17327220
- Irf3 physically interacts with Zbp1 (physical interaction). anti tag coimmunoprecipitation, kidney cell line, PMID 17618271
- Isg15 physically interacts with Irf3 (physical interaction; Isg15 dna). electrophoretic mobility shift assay, embryonic fibroblast cell line, PMID 17468758
- Ncoa2 interacts with Irf3 (physical association). anti bait coimmunoprecipitation, macrophage, ascites, PMID 16362036
- Phosphorylation of Irf3 by Camk2a (phosphorylation reaction; Camk2a as enzyme, Irf3 as enzyme target). in-gel kinase assay, PMID 18818394
- Pitx1 interacts with Irf3 (physical association). anti bait coimmunoprecipitation, fibroblast, connective tissue, PMID 12242290
- Rela interacts with Irf3 (physical association). gst pull down, PMID 16143103; affinity chromatography technology, PMID 16143103
- Sumo1 interacts with Irf3 (physical association). anti tag coimmunoprecipitation, kidney cell line, PMID 18635538
- Sumo3 interacts with Irf3 (physical association). anti tag coimmunoprecipitation, kidney cell line, PMID 18635538
- Tank interacts with Irf3 (physical association). anti bait coimmunoprecipitation, macrophage, ascites, PMID 17823124; anti bait coimmunoprecipitation, fibroblast, embryo, PMID 21419663